Pathway: selenocysteinyl-tRNA(Sec) biosynthesis
Organism: Streptococcus pneumoniae (strain JJA)

Class: Aminoacyl-tRNA biosynthesis

Sub-pathway: L-seryl-tRNA(Sec) from L-serine and tRNA(Sec)
Step 1 of 1: Serine--tRNA ligase, gene serS (SPJ_0398), UniProt C1CCH7, EC 6.1.1.11
  tRNA(Ser) + L-serine + ATP = L-seryl-tRNA(Ser) + AMP + diphosphate + H(+) [RHEA:12292]
  tRNA(Sec) + L-serine + ATP = L-seryl-tRNA(Sec) + AMP + diphosphate + H(+) [RHEA:42580]
  Location: Cytoplasm
  Evidence for the pathway: by sequence model
